Nefh (MGI:MGI:97309)
Organism: Mus musculus
Type: Gene Ontology causal activity model

Annotated activities:
- Nefh acts causally upstream of or within peripheral nervous system neuron axonogenesis (occurs in peripheral nervous system neuron; occurs in sciatic nerve) [mutant phenotype: PMID 20633607]
- Nefh acts causally upstream of or within neurofilament cytoskeleton organization (occurs in peripheral nervous system neuron; occurs in phrenic nerve) [mutant phenotype: PMID 20633607]
- Nefh acts causally upstream of or within intermediate filament cytoskeleton organization [mutant phenotype: PMID 14561875]
- Nefh acts causally upstream of or within neurofilament cytoskeleton organization (occurs in neuron; occurs in spinal cord) [genetic interaction: PMID 10461886]
- Nefh acts causally upstream of or within microtubule cytoskeleton organization (occurs in spinal cord; occurs in neuron) [genetic interaction: PMID 10461886]
- Nefh acts causally upstream of or within peripheral nervous system neuron axonogenesis (occurs in phrenic nerve; occurs in peripheral nervous system neuron) [mutant phenotype: PMID 20633607]
- Nefh acts causally upstream of or within intermediate filament bundle assembly (occurs in neuron; occurs in spinal cord) [genetic interaction: PMID 10461886]
- Nefh acts causally upstream of or within cellular response to leukemia inhibitory factor [expression pattern: PMID 20439489]
Other statements:
- Nefh (located in axon (part of optic nerve; part of neuron)) [direct assay: PMID 8110465]
- Nefh (located in axon) [sequence orthology: PMID 21119615]
- Nefh (located in mitochondrion (part of brain)) [high throughput direct assay: PMID 14651853]
- Nefh (located in mitochondrion (part of heart)) [high throughput direct assay: PMID 14651853]
- Nefh (located in mitochondrion (part of liver)) [high throughput direct assay: PMID 14651853]
- Nefh (located in mitochondrion (part of metanephros)) [high throughput direct assay: PMID 14651853]
- Nefh (located in neurofilament (part of gut; part of neural crest derived neuron)) [direct assay: PMID 10221457]
- Nefh (located in neurofilament) [direct assay: PMID 15248193]
- Nefh (located in postsynaptic density) [direct assay: PMID 17114649]
- intermediate filament bundle assembly (occurs in spinal cord) [genetic interaction: PMID 10461886]
- neurofilament cytoskeleton organization (occurs in spinal cord) [genetic interaction: PMID 10461886]